MNXR97082: DADP nuclear transport

Reaction: dADP (MNXM735047) [side 1] = dADP (MNXM735047) [side 2]
Mass and charge balanced. Transport between compartments.
Compounds:
- dADP (MNXM735047; chebi:57667), C10H12N5O9P2, charge -3, SMILES NC1=NC=NC2=C1N=CN2[C@H]1C[C@H](O)[C@@H](COP(=O)([O-])OP(=O)([O-])[O-])O1

The same reaction in each source database:
- BiGG DADPtn (DADP nuclear transport): DADP C10H12N5O9P2 [nucleus] = DADP C10H12N5O9P2 [cytosol]
- ModelSEED rxn09820 (DADP nuclear transport; DADP transport; DADPtn): dADP [inside] = dADP [outside]
- ModelSEED rxn29326 (TRANS-RXNAVI-26378.ce.brachyexp.DADP_DADP; DADP transport): dADP [outside] = dADP [inside]
